iMM1415: Transport, Extracellular (part 1 of 3)
Organism: Mus musculus
516 reactions and 167 genes.

1. 2 hydroxybutyrate cotransport with proton (2HBt2)
   2 Hydroxybutyrate C4H7O3 [extracellular space] + H+ [extracellular space] <-> 2 Hydroxybutyrate C4H7O3 [cytosol] + H+ [cytosol]
   Genes: Slc16a3 or Slc16a7 or Slc16a1
   MetaNetX MNXR141019

2. 2-methylcitrate transport via diffusion (2MCITt)
   2-Methylcitrate [cytosol] <-> 2-Methylcitrate [extracellular space]
   MetaNetX MNXR94811

3. 3,4-Dihydroxyphenylethyleneglycol transport (diffusion) (34DHOXPEGt)
   3,4-Dihydroxyphenylethyleneglycol [cytosol] <-> 3,4-Dihydroxyphenylethyleneglycol [extracellular space]
   MetaNetX MNXR94834

4. 3-amino-isobutyrate transport (3AIBt)
   L-3-Amino-isobutanoate [cytosol] -> L-3-Amino-isobutanoate [extracellular space]
   MetaNetX MNXR94853

5. N1-Methylnicotinamide transport (1MNCAMti)
   1 Methylnicotinamide C7H9N2O [cytosol] + ATP C10H12N5O13P3 [cytosol] + H2O [cytosol] -> 1 Methylnicotinamide C7H9N2O [extracellular space] + ADP C10H12N5O10P2 [cytosol] + H+ [cytosol] + Phosphate [cytosol]
   MetaNetX MNXR94710

6. 24,25-Dihydroxyvitamin D2 transport from cytoplasm (24_25DHVITD2t)
   24R,25-Dihyoxyvitamin D2 [cytosol] -> 24R,25-Dihyoxyvitamin D2 [extracellular space]
   MetaNetX MNXR94733

7. 24,25-Dihydroxyvitamin D3 transport from cytoplasm (24_25DHVITD3t)
   24R,25-Dihydroxyvitamin D3 [cytosol] -> 24R,25-Dihydroxyvitamin D3 [extracellular space]
   MetaNetX MNXR94734

8. 3MLDA extracellular transport via diffusion (3MLDAt)
   3-Methylimidazoleacetic acid [cytosol] <-> 3-Methylimidazoleacetic acid [extracellular space]
   MetaNetX MNXR94920

9. Xenobiotic transport (24NPHte)
   2,4 dihydroxy nitrophenol [extracellular space] <-> 2,4 dihydroxy nitrophenol [cytosol]
   MetaNetX MNXR94732

10. Xenobiotic transport (5HOMEPRAZOLEte)
   5homeprazole c [extracellular space] <-> 5homeprazole c [cytosol]
   MetaNetX MNXR95079

11. Xenobiotic transport (4HDEBRISOQUINEte)
   4hdebrisoquine c [extracellular space] <-> 4hdebrisoquine c [cytosol]
   MetaNetX MNXR95014

12. 4-methylpentanal transport (4MPTNLte)
   4-Methylpentanal [cytosol] <-> 4-Methylpentanal [extracellular space]
   MetaNetX MNXR95036

13. 5-hydroxy-L-tryptophan secretion via secretory vesicle (ATP driven) (5HTRPVESSEC)
   3 5-Hydroxy-L-tryptophan [cytosol] + 2 ATP C10H12N5O13P3 [cytosol] + 2 H2O [cytosol] -> 3 5-Hydroxy-L-tryptophan [extracellular space] + 2 ADP C10H12N5O10P2 [cytosol] + 2 H+ [cytosol] + 2 Phosphate [cytosol]
   Genes: Slc18a1 or Slc18a2
   MetaNetX MNXR95084

14. Xenobiotic transport (4MTOLBUTAMIDEte)
   4mtolbutamide c [extracellular space] <-> 4mtolbutamide c [cytosol]
   MetaNetX MNXR95037

15. Xenobiotic transport (4NPHSFte)
   4-Nitrophenyl sulfate [extracellular space] <-> 4-Nitrophenyl sulfate [cytosol]
   MetaNetX MNXR95041

16. Xenobiotic transport (4NPHte)
   4-Nitrophenol [extracellular space] <-> 4-Nitrophenol [cytosol]
   MetaNetX MNXR95043

17. 4-Pyridoxal secretion (4PYRDX)
   4-Pyridoxate [cytosol] + ATP C10H12N5O13P3 [cytosol] + H2O [cytosol] -> 4-Pyridoxate [extracellular space] + ADP C10H12N5O10P2 [cytosol] + H+ [cytosol] + Phosphate [cytosol]
   MetaNetX MNXR95053

18. Hydroxylated testosterone transport (6HTSTSTERONEte)
   6 beta hydroxy testosterone [cytosol] <-> 6 beta hydroxy testosterone [extracellular space]
   MetaNetX MNXR95098

19. Glucuronidated compound transport (5ADTSTSTERONEGLCte)
   5alpha-Dihydrotestosterone glucuronide [cytosol] + ATP C10H12N5O13P3 [cytosol] + H2O [cytosol] -> 5alpha-Dihydrotestosterone glucuronide [extracellular space] + ADP C10H12N5O10P2 [cytosol] + H+ [cytosol] + Phosphate [cytosol]
   Genes: Abcc1
   MetaNetX MNXR95056

20. Sulfonated testosterone transport (5ADTSTSTERONESte)
   5alpha-Dihydrotestosterone sulfate [cytosol] <-> 5alpha-Dihydrotestosterone sulfate [extracellular space]
   MetaNetX MNXR95059

21. 5 alpha dihydrotesterone transport (5ADTSTSTERONEte)
   5alpha-Dihydrotestosterone [extracellular space] <-> 5alpha-Dihydrotestosterone [cytosol]
   MetaNetX MNXR95060

22. Blood group intracellular transport (ACGALFUCGALACGALFUC12GAL14ACGLCGALGLUSIDEte)
   Type IIIA glycolipid [extracellular space] <-> Type IIIA glycolipid [cytosol]
   MetaNetX MNXR95237

23. Blood group intracellular transport (ACGALFUCGALACGALFUCGALACGLCGAL14ACGLCGALGLUSIDEte)
   Type IIIAb [extracellular space] <-> Type IIIAb [cytosol]
   MetaNetX MNXR95239

24. Acetylcholine secretion via secretory vesicle (ATP driven) (ACHVESSEC)
   3 Acetylcholine [cytosol] + 2 ATP C10H12N5O13P3 [cytosol] + 2 H2O [cytosol] -> 3 Acetylcholine [extracellular space] + 2 ADP C10H12N5O10P2 [cytosol] + 2 H+ [cytosol] + 2 Phosphate [cytosol]
   Genes: Slc18a3
   MetaNetX MNXR95266

25. L arabinitol transport via passive diffusion (ABTt)
   L Arabinitol C5H12O5 [cytosol] -> L Arabinitol C5H12O5 [extracellular space]
   MetaNetX MNXR95190

26. ACN13ACNGALGBSIDEte
   Sialyl (1,3) sialyl (2,6) galactosylgloboside (homo sapiens) [cytosol] <-> Sialyl (1,3) sialyl (2,6) galactosylgloboside (homo sapiens) [extracellular space]
   MetaNetX MNXR95280

27. ACN23ACNGALGBSIDEte
   Sialyl (2,3) sialyl (2,6) galactosylgloboside (homo sapiens) [cytosol] <-> Sialyl (2,3) sialyl (2,6) galactosylgloboside (homo sapiens) [extracellular space]
   MetaNetX MNXR95282

28. Blood group intracellular transport (ACNACNGAL14ACGLCGALGLUSIDEte)
   3',8'-LD1 [extracellular space] <-> 3',8'-LD1 [cytosol]
   MetaNetX MNXR95284

29. ACNACNGALGBSIDEte
   Disialyl galactosylgloboside (homo sapiens) [cytosol] <-> Disialyl galactosylgloboside (homo sapiens) [extracellular space]
   MetaNetX MNXR95286

30. Blood group intracellular transport (ACNGALACGLCGAL14ACGLCGALGLUSIDEte)
   VI3NeuAc-nLc6Cer [extracellular space] <-> VI3NeuAc-nLc6Cer [cytosol]
   MetaNetX MNXR95293

31. Acetoacetate transport via proton symport (ACACt2)
   Acetoacetate [extracellular space] + H+ [extracellular space] <-> Acetoacetate [cytosol] + H+ [cytosol]
   Genes: Slc16a1 or Slc16a7
   MetaNetX MNXR95207

32. Acetaldehyde reversible transport (ACALDt)
   Acetaldehyde [extracellular space] <-> Acetaldehyde [cytosol]
   MetaNetX MNXR95212

33. Acetyl-coa transport (ACCOAgt)
   Acetyl-CoA [cytosol] <-> Acetyl-CoA [golgi apparatus]
   Genes: Slc33a1
   MetaNetX MNXR95223

34. Acetone transport via proton symport (ACETONEt2)
   Acetone [extracellular space] + H+ [extracellular space] <-> Acetone [cytosol] + H+ [cytosol]
   Genes: Slc16a1 or Slc16a3 or Slc16a7
   MetaNetX MNXR95230

35. Adenosine facilated transport in cytosol (ADNt)
   Adenosine [extracellular space] <-> Adenosine [cytosol]
   Genes: Slc29a2 or Slc29a1
   MetaNetX MNXR95460

36. Adenosine transport (Na/Adn cotransport) (ADNt4)
   Adenosine [extracellular space] + Sodium [extracellular space] -> Adenosine [cytosol] + Sodium [cytosol]
   Genes: Slc28a1 or Slc28a1 or Slc28a3 or Slc28a2
   MetaNetX MNXR95462

37. Acetate reversible transport via proton symport (ACt2r)
   Acetate [extracellular space] + H+ [extracellular space] <-> Acetate [cytosol] + H+ [cytosol]
   MetaNetX MNXR95429

38. Adenosine transport (1:2 Na/Adn cotransport) (ADNt5)
   Adenosine [extracellular space] + 2 Sodium [extracellular space] -> Adenosine [cytosol] + 2 Sodium [cytosol]
   Genes: Slc28a3
   MetaNetX MNXR95463

39. Adenine transport via diffusion (ADEt)
   Adenine [extracellular space] <-> Adenine [cytosol]
   Genes: Slc29a2
   MetaNetX MNXR95445

40. ADPribose transport (ADPRIBt)
   ADPribose C15H21N5O14P2 [extracellular space] -> ADPribose C15H21N5O14P2 [cytosol]
   Genes: Cd38
   MetaNetX MNXR95481

41. Adrenaline secretion via secretory vesicle (ATP driven) (ADRNLPVESSEC)
   3 Adrenaline [cytosol] + 2 ATP C10H12N5O13P3 [cytosol] + 2 H2O [cytosol] -> 2 ADP C10H12N5O10P2 [cytosol] + 3 Adrenaline [extracellular space] + 2 H+ [cytosol] + 2 Phosphate [cytosol]
   Genes: Slc18a1 or Slc18a2
   MetaNetX MNXR95488

42. Xenobiotic transport (AFLATOXINte)
   Aflatoxin c [extracellular space] <-> Aflatoxin c [cytosol]
   MetaNetX MNXR95503

43. Glucuronidated compound transport (ANDRSTRNGLCte)
   Androsterone glucuronide [cytosol] + ATP C10H12N5O13P3 [cytosol] + H2O [cytosol] -> ADP C10H12N5O10P2 [cytosol] + Androsterone glucuronide [extracellular space] + H+ [cytosol] + Phosphate [cytosol]
   Genes: Abcc1
   MetaNetX MNXR95836

44. Androsterone transport (ANDRSTRNte)
   Andrstrn c [extracellular space] <-> Andrstrn c [cytosol]
   MetaNetX MNXR95838

45. Xenobiotic transport (ANTIPYRENEte)
   Antipyrene c [extracellular space] <-> Antipyrene c [cytosol]
   MetaNetX MNXR95847

46. Xenobiotic transport (APNNOXte)
   Alpha-Pinene-oxide [extracellular space] <-> Alpha-Pinene-oxide [cytosol]
   MetaNetX MNXR95884

47. Glucuronidated compound transport (AHANDROSTANGLCte)
   Etiocholan-3alpha-ol-17-one 3-glucuronide [cytosol] + ATP C10H12N5O13P3 [cytosol] + H2O [cytosol] -> ADP C10H12N5O10P2 [cytosol] + Etiocholan-3alpha-ol-17-one 3-glucuronide [extracellular space] + H+ [cytosol] + Phosphate [cytosol]
   Genes: Abcc1
   MetaNetX MNXR95623

48. Xenobiotic transport (APPNNte)
   (+)-alpha-Pinene [extracellular space] <-> (+)-alpha-Pinene [cytosol]
   MetaNetX MNXR95896

49. Hydroxyprogesterone transport (APRGSTRNte)
   20alpha-Hydroxyprogesterone [extracellular space] <-> 20alpha-Hydroxyprogesterone [cytosol]
   MetaNetX MNXR95899

50. Aquacob(III)alamin uptake (AQCOBALt)
   Aquacob(III)alamin [extracellular space] -> Aquacob(III)alamin [cytosol]
   MetaNetX MNXR95905

51. L arabinoase extracellular transport (ARAB_Lt)
   L-Arabinose [extracellular space] <-> L-Arabinose [cytosol]
   MetaNetX MNXR95913

52. L-ascorbate transport via facilitated diffusion (ASCBt)
   L-Ascorbate [extracellular space] <-> L-Ascorbate [cytosol]
   MetaNetX MNXR138070

53. L-ascorbate transport via proton symport (ASCBt4)
   L-Ascorbate [extracellular space] + Sodium [extracellular space] <-> L-Ascorbate [cytosol] + Sodium [cytosol]
   Genes: Slc23a2 or Slc23a1 or Slc23a2 or Slc23a1
   MetaNetX MNXR138071

54. L-arginine transport in via sodium symport (ARGt4)
   L-Arginine [extracellular space] + Sodium [extracellular space] -> L-Arginine [cytosol] + Sodium [cytosol]
   Genes: Slc6a14
   MetaNetX MNXR95955

55. ARGtiDF (ARGt5r)
   L-Arginine [extracellular space] -> L-Arginine [cytosol]
   Genes: Slc7a1 or Slc7a2 or Slc38a4 or Slc7a3
   Rhea 32145, 32143; MetaNetX MNXR95951

56. Alpha-Tocopherol (Vit. E) transport (AVITE1t)
   Alpha-Tocopherol [extracellular space] -> Alpha-Tocopherol [cytosol]
   MetaNetX MNXR96146

57. Alpha-tocotrienol (Vit. E) transport (AVITE2t)
   Alpha-Tocotrienol [extracellular space] -> Alpha-Tocotrienol [cytosol]
   MetaNetX MNXR96147

58. B-alanine secretion via secretory vesicle (ATP driven) (BALAVECSEC)
   3 Beta-Alanine [cytosol] + ATP C10H12N5O13P3 [cytosol] + H2O [cytosol] -> ADP C10H12N5O10P2 [cytosol] + 3 Beta-Alanine [extracellular space] + H+ [cytosol] + Phosphate [cytosol]
   Genes: Slc32a1
   MetaNetX MNXR96211

59. (R)-3-Hydroxybutanoate transport via H+ symport (BHBt)
   (R)-3-Hydroxybutanoate [extracellular space] + H+ [extracellular space] <-> (R)-3-Hydroxybutanoate [cytosol] + H+ [cytosol]
   MetaNetX MNXR96249

60. Bilirubin beta-diglucuronide transport MDR (BILDGLCURte)
   ATP C10H12N5O13P3 [cytosol] + Bilirubin beta-diglucuronide [cytosol] + H2O [cytosol] -> ADP C10H12N5O10P2 [cytosol] + Bilirubin beta-diglucuronide [extracellular space] + H+ [cytosol] + Phosphate [cytosol]
   Genes: Abcc1
   MetaNetX MNXR96252

61. Cys-Gly transport in via proton symport (CGLYt3_2)
   Cys Gly C5H10N2O3S [extracellular space] + 2 H+ [extracellular space] -> Cys Gly C5H10N2O3S [cytosol] + 2 H+ [cytosol]
   Genes: Slc15a2
   MetaNetX MNXR96657

62. CGMP transport (ATP-dependent) (CGMPt)
   3',5'-Cyclic GMP [cytosol] + ATP C10H12N5O13P3 [cytosol] + H2O [cytosol] -> 3',5'-Cyclic GMP [extracellular space] + ADP C10H12N5O10P2 [cytosol] + H+ [cytosol] + Phosphate [cytosol]
   Genes: Abcc4 or Abcc5 or Abcc5
   MetaNetX MNXR96659

63. Choline, sodium cotransport (CHOLt4)
   Choline C5H14NO [extracellular space] + Sodium [extracellular space] <-> Choline C5H14NO [cytosol] + Sodium [cytosol]
   Genes: Slc5a7
   MetaNetX MNXR96707

64. Choline uniport (CHOLtu)
   Choline C5H14NO [extracellular space] <-> Choline C5H14NO [cytosol]
   Genes: Slc22a2 or Slc22a5 or Slc22a2
   Rhea 32753, 32754; MetaNetX MNXR96693

65. Cholesterol efflux (ATP depedent) (CHSTEROLt)
   ATP C10H12N5O13P3 [cytosol] + Chsterol c [cytosol] + H2O [cytosol] -> ADP C10H12N5O10P2 [cytosol] + Chsterol c [extracellular space] + H+ [cytosol] + Phosphate [cytosol]
   Genes: Abca1
   Rhea 39054, 39051; MetaNetX MNXR96713

66. Citrate transport via sodium symport (CITt4_2)
   Citrate [extracellular space] + 2 Sodium [extracellular space] <-> Citrate [cytosol] + 2 Sodium [cytosol]
   Genes: Slc13a2
   MetaNetX MNXR96749

67. Citrate transport via sodium symport (CITt4_4)
   Citrate [extracellular space] + 4 Sodium [extracellular space] <-> Citrate [cytosol] + 4 Sodium [cytosol]
   Genes: Slc13a5
   MetaNetX MNXR96751

68. Fatty acid transport via diffusion (CLPNDt)
   Clupanodonic acid [extracellular space] <-> Clupanodonic acid [cytosol]
   MetaNetX MNXR96773

69. CO2 transporter via diffusion (CO2t)
   CO2 [extracellular space] <-> CO2 [cytosol]
   MetaNetX MNXR96810

70. Cytidine facilated transport in cytosol (CYTDt)
   Cytidine [extracellular space] <-> Cytidine [cytosol]
   Genes: Slc29a2 or Slc29a1
   MetaNetX MNXR97043

71. Cytidine transport in via sodium symport (CYTDt4)
   Cytidine [extracellular space] + Sodium [extracellular space] -> Cytidine [cytosol] + Sodium [cytosol]
   Genes: Slc28a1 or Slc28a1 or Slc28a3
   MetaNetX MNXR97045

72. Cytidine transport (1:2 Na/cytd cotransport) (CYTDt5)
   Cytidine [extracellular space] + 2 Sodium [extracellular space] -> Cytidine [cytosol] + 2 Sodium [cytosol]
   Genes: Slc28a3
   MetaNetX MNXR97046

73. D-3-amino-isobutyrate transport (D_3AIBt)
   D-3-Amino-isobutanoate [cytosol] -> D-3-Amino-isobutanoate [extracellular space]
   MetaNetX MNXR94852

74. D lactate transport via proton symport (D_LACt2)
   H+ [extracellular space] + D-Lactate [extracellular space] <-> H+ [cytosol] + D-Lactate [cytosol]
   Genes: Slc16a7 or Slc16a8 or Slc16a1 or Slc16a3
   MetaNetX MNXR97838

75. Deoxyadenosine transport via diffusion (DADNt4)
   Deoxyadenosine [extracellular space] <-> Deoxyadenosine [cytosol]
   MetaNetX MNXR97081

76. Diacylglycerol Transport (DAGt)
   Diacylglycerol (homo sapiens) [extracellular space] <-> Diacylglycerol (homo sapiens) [cytosol]
   Rhea 39724, 39723; MetaNetX MNXR97133

77. D-alanine transport via proton symport (DALAt2r)
   D-Alanine [extracellular space] + H+ [extracellular space] <-> D-Alanine [cytosol] + H+ [cytosol]
   Genes: Slc36a1
   Rhea 28903, 28904; MetaNetX MNXR97135

78. L-alanine/glutamine reversible exchange (ALADGLNexR)
   D-Alanine [extracellular space] + L-Glutamine [cytosol] <-> D-Alanine [cytosol] + L-Glutamine [extracellular space]
   Genes: Slc7a10 and Slc3a2
   MetaNetX MNXR95685

79. D-alanine/glycine reversible exchange (ALADGLYexR)
   D-Alanine [extracellular space] + Glycine [cytosol] <-> D-Alanine [cytosol] + Glycine [extracellular space]
   Genes: Slc7a10 and Slc3a2
   MetaNetX MNXR95686

80. L-cysteine/glycine exchanger (CYSGLYex_copy1)
   L-Cysteine [cytosol] + Glycine [extracellular space] -> L-Cysteine [extracellular space] + Glycine [cytosol]
   Genes: (Slc3a2 and Slc7a8) or (Slc3a2 and Slc7a8)
   MetaNetX MNXR97001

81. L-alanine/L-cysteine Na-dependent exchange (Cys-L in) (CYSALANaEx)
   L-Alanine [cytosol] + L-Cysteine [extracellular space] + Sodium [extracellular space] -> L-Alanine [extracellular space] + L-Cysteine [cytosol] + Sodium [cytosol]
   Genes: Slc1a4 or Slc1a5
   MetaNetX MNXR96987

82. L-alanine/L-asparagine Na-dependent exchange (Ala-L in) (ALAASNNaEx)
   L-Alanine [extracellular space] + L-Asparagine [cytosol] + Sodium [extracellular space] -> L-Alanine [cytosol] + L-Asparagine [extracellular space] + Sodium [cytosol]
   Genes: Slc1a5
   MetaNetX MNXR95680

83. L-alanine/L-asparagine Na-dependent exchange (Asn-L in) (ASNALANaEx)
   L-Alanine [cytosol] + L-Asparagine [extracellular space] + Sodium [extracellular space] -> L-Alanine [extracellular space] + L-Asparagine [cytosol] + Sodium [cytosol]
   Genes: Slc1a5
   MetaNetX MNXR96052

84. L-alanine/L-cysteine Na-dependent exchange (Ala-L in) (ALACYSNaEx)
   L-Alanine [extracellular space] + L-Cysteine [cytosol] + Sodium [extracellular space] -> L-Alanine [cytosol] + L-Cysteine [extracellular space] + Sodium [cytosol]
   Genes: Slc1a4 or Slc1a5
   MetaNetX MNXR95683

85. L-alanine/L-glutamine Na-dependent exchange (Gln-L in) (GLNALANaEx)
   L-Alanine [cytosol] + L-Glutamine [extracellular space] + Sodium [extracellular space] -> L-Alanine [extracellular space] + L-Glutamine [cytosol] + Sodium [cytosol]
   Genes: Slc1a5
   MetaNetX MNXR100246

86. L-alanine/L-glutamine Na-dependent exchange (Ala-L in) (ALAGLNNaEx)
   L-Alanine [extracellular space] + L-Glutamine [cytosol] + Sodium [extracellular space] -> L-Alanine [cytosol] + L-Glutamine [extracellular space] + Sodium [cytosol]
   Genes: Slc1a5
   MetaNetX MNXR95688

87. L-alanine/glutamine reversible exchange (ALAGLNexR)
   L-Alanine [extracellular space] + L-Glutamine [cytosol] <-> L-Alanine [cytosol] + L-Glutamine [extracellular space]
   Genes: Slc3a2 and Slc7a10
   MetaNetX MNXR95689

88. L-alanine/glycine reversible exchange (ALAGLYexR)
   L-Alanine [extracellular space] + Glycine [cytosol] <-> L-Alanine [cytosol] + Glycine [extracellular space]
   Genes: Slc7a10 and Slc3a2
   MetaNetX MNXR95691

89. L alanine reversible transport via proton symport (ALAt2r)
   L-Alanine [extracellular space] + H+ [extracellular space] <-> L-Alanine [cytosol] + H+ [cytosol]
   Genes: Slc36a1
   Rhea 29446, 29444; MetaNetX MNXR95704

90. Alanine transport (Na, H coupled) (ALAtN1)
   L-Alanine [extracellular space] + H+ [cytosol] + 2 Sodium [extracellular space] <-> L-Alanine [cytosol] + H+ [extracellular space] + 2 Sodium [cytosol]
   Genes: Slc38a5 or Slc38a3
   MetaNetX MNXR95705

91. L-alanine/L-serine Na-dependent exchange (Ser-L in) (SERALANaEx)
   L-Alanine [cytosol] + Sodium [extracellular space] + L-Serine [extracellular space] -> L-Alanine [extracellular space] + Sodium [cytosol] + L-Serine [cytosol]
   Genes: Slc1a4 or Slc1a5
   MetaNetX MNXR104330

92. L-alanine/L-serine Na-dependent exchange (Ala-L in) (ALASERNaEx)
   L-Alanine [extracellular space] + Sodium [extracellular space] + L-Serine [cytosol] -> L-Alanine [cytosol] + Sodium [cytosol] + L-Serine [extracellular space]
   Genes: Slc1a4 or Slc1a5
   MetaNetX MNXR95694

93. L-alanine/L-threonine Na-dependent exchange (Thr-L in) (THRALANaEx)
   L-Alanine [cytosol] + Sodium [extracellular space] + L-Threonine [extracellular space] -> L-Alanine [extracellular space] + Sodium [cytosol] + L-Threonine [cytosol]
   Genes: Slc1a4 or Slc1a5
   MetaNetX MNXR104835

94. L-alanine/L-threonine Na-dependent exchange (Ala-L in) (ALATHRNaEx)
   L-Alanine [extracellular space] + Sodium [extracellular space] + L-Threonine [cytosol] -> L-Alanine [cytosol] + Sodium [cytosol] + L-Threonine [extracellular space]
   Genes: Slc1a4 or Slc1a5
   MetaNetX MNXR95700

95. L-threonine  via sodium symport (THRt4)
   Sodium [extracellular space] + L-Threonine [extracellular space] -> Sodium [cytosol] + L-Threonine [cytosol]
   Genes: Slc6a14 or Slc38a1 or Slc38a2
   MetaNetX MNXR104842

96. L-threonine/L-asparagine Na-dependent exchange (Asn-L in) (ASNTHRNaEx)
   L-Asparagine [extracellular space] + Sodium [extracellular space] + L-Threonine [cytosol] -> L-Asparagine [cytosol] + Sodium [cytosol] + L-Threonine [extracellular space]
   Genes: Slc1a5
   MetaNetX MNXR96062

97. Asparagine transport (Na, H coupled) (ASNtN1)
   L-Asparagine [extracellular space] + H+ [cytosol] + 2 Sodium [extracellular space] <-> L-Asparagine [cytosol] + H+ [extracellular space] + 2 Sodium [cytosol]
   Genes: Slc38a5 or Slc38a3
   MetaNetX MNXR96068

98. L-cysteine/L-asparagine Na-dependent exchange (Cys-L in) (CYSASNNaEx)
   L-Asparagine [cytosol] + L-Cysteine [extracellular space] + Sodium [extracellular space] -> L-Asparagine [extracellular space] + L-Cysteine [cytosol] + Sodium [cytosol]
   Genes: Slc1a5
   MetaNetX MNXR96989

99. L-cysteine/L-asparagine Na-dependent exchange (Asn-L in) (ASNCYSNaEx)
   L-Asparagine [extracellular space] + L-Cysteine [cytosol] + Sodium [extracellular space] -> L-Asparagine [cytosol] + L-Cysteine [extracellular space] + Sodium [cytosol]
   Genes: Slc1a5
   MetaNetX MNXR96054

100. L-glutamine/L-asparagine Na-dependent exchange (Gln-L in) (GLNASNNaEx)
   L-Asparagine [cytosol] + L-Glutamine [extracellular space] + Sodium [extracellular space] -> L-Asparagine [extracellular space] + L-Glutamine [cytosol] + Sodium [cytosol]
   Genes: Slc1a5
   MetaNetX MNXR100247

101. L-glutamine/L-asparagine Na-dependent exchange (Asn-L in) (ASNGLNNaEx)
   L-Asparagine [extracellular space] + L-Glutamine [cytosol] + Sodium [extracellular space] -> L-Asparagine [cytosol] + L-Glutamine [extracellular space] + Sodium [cytosol]
   Genes: Slc1a5
   MetaNetX MNXR96055

102. L-serine/L-asparagine Na-dependent exchange (Ser-L in) (SERASNNaEx)
   L-Asparagine [cytosol] + Sodium [extracellular space] + L-Serine [extracellular space] -> L-Asparagine [extracellular space] + Sodium [cytosol] + L-Serine [cytosol]
   Genes: Slc1a5
   MetaNetX MNXR104331

103. L-serine/L-asparagine Na-dependent exchange (Asn-L in) (ASNSERNaEx)
   L-Asparagine [extracellular space] + Sodium [extracellular space] + L-Serine [cytosol] -> L-Asparagine [cytosol] + Sodium [cytosol] + L-Serine [extracellular space]
   Genes: Slc1a5
   MetaNetX MNXR96061

104. L-threonine/L-asparagine Na-dependent exchange (Thr-L in) (THRASNNaEx)
   L-Asparagine [cytosol] + Sodium [extracellular space] + L-Threonine [extracellular space] -> L-Asparagine [extracellular space] + Sodium [cytosol] + L-Threonine [cytosol]
   Genes: Slc1a5
   MetaNetX MNXR104836

105. L-asparagine transport in via sodium symport (ASNt4)
   L-Asparagine [extracellular space] + Sodium [extracellular space] -> L-Asparagine [cytosol] + Sodium [cytosol]
   Genes: Slc38a1 or Slc6a14 or Slc38a2 or Slc38a4
   MetaNetX MNXR96057

106. L-cysteine/L-threonine Na-dependent exchange (Cys-L in) (CYSTHRNaEx)
   L-Cysteine [extracellular space] + Sodium [extracellular space] + L-Threonine [cytosol] -> L-Cysteine [cytosol] + Sodium [cytosol] + L-Threonine [extracellular space]
   Genes: Slc1a4 or Slc1a5
   MetaNetX MNXR97015

107. L-cysteine/L-glutamine reversible exchanger (CYSGLUexR)
   L-Cysteine [extracellular space] + L-Glutamine [cytosol] <-> L-Cysteine [cytosol] + L-Glutamine [extracellular space]
   Genes: Slc3a2 and Slc7a10
   MetaNetX MNXR97000

108. L-cysteine/glycine exchanger (CYSGLYex_copy2)
   L-Cysteine [cytosol] + Glycine [extracellular space] <-> L-Cysteine [extracellular space] + Glycine [cytosol]
   Genes: Slc7a10 and Slc3a2
   MetaNetX MNXR97001

109. L-cysteine/L-glutamine Na-dependent exchange (Cys-L in) (CYSGLNNaEx)
   L-Cysteine [extracellular space] + L-Glutamine [cytosol] + Sodium [extracellular space] -> L-Cysteine [cytosol] + L-Glutamine [extracellular space] + Sodium [cytosol]
   Genes: Slc1a5
   MetaNetX MNXR96998

110. L-cysteine transport via diffusion (extracellular to cytosol) (CYStec)
   L-Cysteine [extracellular space] <-> L-Cysteine [cytosol]
   Genes: Slc43a2
   Rhea 29655, 29656; MetaNetX MNXR97029

111. L-cysteine/L-glutamine Na-dependent exchange (Gln-L in) (GLNCYSNaEx)
   L-Cysteine [cytosol] + L-Glutamine [extracellular space] + Sodium [extracellular space] -> L-Cysteine [extracellular space] + L-Glutamine [cytosol] + Sodium [cytosol]
   Genes: Slc1a5
   MetaNetX MNXR100249

112. L-serine/L-cysteine Na-dependent exchange (Cys-L in) (CYSSERNaEx)
   L-Cysteine [extracellular space] + Sodium [extracellular space] + L-Serine [cytosol] -> L-Cysteine [cytosol] + Sodium [cytosol] + L-Serine [extracellular space]
   Genes: Slc1a4 or Slc1a5
   MetaNetX MNXR97009

113. L-serine/L-cysteine Na-dependent exchange (Ser-L in) (SERCYSNaEx)
   L-Cysteine [cytosol] + Sodium [extracellular space] + L-Serine [extracellular space] -> L-Cysteine [extracellular space] + Sodium [cytosol] + L-Serine [cytosol]
   Genes: Slc1a4 or Slc1a5
   MetaNetX MNXR104334

114. L-cysteine reversible transport via sodium symport (CYSt4)
   L-Cysteine [extracellular space] + Sodium [extracellular space] -> L-Cysteine [cytosol] + Sodium [cytosol]
   Genes: Slc6a14
   MetaNetX MNXR97028

115. L-cysteine/L-threonine Na-dependent exchange (Thr-L in) (THRCYSNaEx)
   L-Cysteine [cytosol] + Sodium [extracellular space] + L-Threonine [extracellular space] -> L-Cysteine [extracellular space] + Sodium [cytosol] + L-Threonine [cytosol]
   Genes: Slc1a4 or Slc1a5
   MetaNetX MNXR104838

116. L-threonine/L-glutamine Na-dependent exchange (Gln-L in) (GLNTHRNaEx)
   L-Glutamine [extracellular space] + Sodium [extracellular space] + L-Threonine [cytosol] -> L-Glutamine [cytosol] + Sodium [cytosol] + L-Threonine [extracellular space]
   Genes: Slc1a5
   MetaNetX MNXR100255

117. Glutamine transport (Na, H coupled) (GLNtN1)
   L-Glutamine [extracellular space] + H+ [cytosol] + 2 Sodium [extracellular space] <-> L-Glutamine [cytosol] + H+ [extracellular space] + 2 Sodium [cytosol]
   Genes: Slc38a5 or Slc38a3
   MetaNetX MNXR100263

118. D-Serine/Glutamine reversible exchange (SERDGLNexR)
   L-Glutamine [cytosol] + D-Serine [extracellular space] <-> L-Glutamine [extracellular space] + D-Serine [cytosol]
   Genes: Slc7a10 and Slc3a2
   MetaNetX MNXR104336

119. L-serine/L-glutamine Na-dependent exchange (Gln-L in) (GLNSERNaEx)
   L-Glutamine [extracellular space] + Sodium [extracellular space] + L-Serine [cytosol] -> L-Glutamine [cytosol] + Sodium [cytosol] + L-Serine [extracellular space]
   Genes: Slc1a5
   MetaNetX MNXR100251

120. L-serine/L-glutamine Na-dependent exchange (Ser-L in) (SERGLNNaEx)
   L-Glutamine [cytosol] + Sodium [extracellular space] + L-Serine [extracellular space] -> L-Glutamine [extracellular space] + Sodium [cytosol] + L-Serine [cytosol]
   Genes: Slc1a5
   MetaNetX MNXR104340

121. L-glutamine reversible transport via sodium symport (GLNt4)
   L-Glutamine [extracellular space] + Sodium [extracellular space] -> L-Glutamine [cytosol] + Sodium [cytosol]
   Genes: Slc38a1 or Slc6a14 or Slc38a2 or Slc38a4
   MetaNetX MNXR100261

122. L-Serine/Glutamine reversible exchange (SERGLNexR)
   L-Glutamine [cytosol] + L-Serine [extracellular space] <-> L-Glutamine [extracellular space] + L-Serine [cytosol]
   Genes: Slc7a10 and Slc3a2
   MetaNetX MNXR104341

123. L-threonine/glycine reversible exchange (THRGLNexR)
   L-Glutamine [cytosol] + L-Threonine [extracellular space] <-> L-Glutamine [extracellular space] + L-Threonine [cytosol]
   Genes: Slc7a10 and Slc3a2
   MetaNetX MNXR104840

124. L-serine/L-threonine Na-dependent exchange (Ser-L in) (SERTHRNaEx)
   Sodium [extracellular space] + L-Serine [extracellular space] + L-Threonine [cytosol] -> Sodium [cytosol] + L-Serine [cytosol] + L-Threonine [extracellular space]
   Genes: Slc1a4 or Slc1a5
   MetaNetX MNXR104349

125. L-cystine/glycine exchanger (cystine in) (CYSTSERex)
   L Cystine C6H12N2O4S2 [extracellular space] + L-Serine [cytosol] -> L Cystine C6H12N2O4S2 [cytosol] + L-Serine [extracellular space]
   Genes: Slc3a1 and Slc7a9
   MetaNetX MNXR97020

126. L-Serine/Glycine reversible exchange (SERGLYexR)
   Glycine [cytosol] + L-Serine [extracellular space] <-> Glycine [extracellular space] + L-Serine [cytosol]
   Genes: Slc7a10 and Slc3a2
   MetaNetX MNXR104342

127. Glycine reversible transport via proton symport (GLYt2r)
   Glycine [extracellular space] + H+ [extracellular space] <-> Glycine [cytosol] + H+ [cytosol]
   Genes: Slc36a1
   Rhea 28901, 28902; MetaNetX MNXR100368

128. Glycine secretion via secretory vesicle (ATP driven) (GLYVESSEC)
   ATP C10H12N5O13P3 [cytosol] + 3 Glycine [cytosol] + H2O [cytosol] -> ADP C10H12N5O10P2 [cytosol] + 3 Glycine [extracellular space] + H+ [cytosol] + Phosphate [cytosol]
   Genes: Slc32a1
   MetaNetX MNXR100366

129. Glycine transport via sodium symport (GLYt4)
   Glycine [extracellular space] + Sodium [extracellular space] -> Glycine [cytosol] + Sodium [cytosol]
   Genes: Slc38a1 or Slc6a14 or Slc38a2 or Slc38a4
   MetaNetX MNXR100351

130. GLYt7 LPAREN 211 RPAREN r (GLYt7_211_r)
   Chloride [extracellular space] + Glycine [extracellular space] + 2 Sodium [extracellular space] <-> Chloride [cytosol] + Glycine [cytosol] + 2 Sodium [cytosol]
   Genes: Slc6a9 or Slc6a9
   MetaNetX MNXR100369

131. GLYt7 LPAREN 311 RPAREN r (GLYt7_311_r)
   Chloride [extracellular space] + Glycine [extracellular space] + 3 Sodium [extracellular space] <-> Chloride [cytosol] + Glycine [cytosol] + 3 Sodium [cytosol]
   Genes: Slc6a5
   MetaNetX MNXR100370

132. Bicarbonate transport (Cl-/HCO3- exchange) (HCO3_CLt)
   Chloride [cytosol] + Bicarbonate [extracellular space] <-> Chloride [extracellular space] + Bicarbonate [cytosol]
   Genes: Slc4a2 or Slc4a9 or Slc4a1 or Slc4a3 or Slc4a3
   MetaNetX MNXR100574

133. Chloride transport via formate countertransport (CLFORtex)
   Chloride [extracellular space] + 2 Formate [cytosol] -> Chloride [cytosol] + 2 Formate [extracellular space]
   Genes: Slc26a4
   MetaNetX MNXR96761

134. K+-Cl- cotransporter (NH4+) (KCC2t)
   Chloride [extracellular space] + Ammonium [extracellular space] <-> Chloride [cytosol] + Ammonium [cytosol]
   Genes: Slc12a4 or Slc12a7 or Slc12a6
   MetaNetX MNXR100929

135. K+-Cl- cotransport (KCCt)
   Chloride [extracellular space] + Potassium [extracellular space] <-> Chloride [cytosol] + Potassium [cytosol]
   Genes: Slc12a7 or Slc12a5 or Slc12a6 or Slc12a4
   MetaNetX MNXR100930

136. Bicarbonate transport (HCl/NaHCO3 exchange) (NAHCO3_HCLt)
   Chloride [cytosol] + H+ [cytosol] + Bicarbonate [extracellular space] + Sodium [extracellular space] <-> Chloride [extracellular space] + H+ [extracellular space] + Bicarbonate [cytosol] + Sodium [cytosol]
   Genes: Slc4a8 or Slc4a10
   MetaNetX MNXR101904

137. Chloride transport via formate countertransport (2:1) (CLFORtex2)
   2 Chloride [extracellular space] + Formate [cytosol] -> 2 Chloride [cytosol] + Formate [extracellular space]
   Genes: Slc26a6 or Slc26a6 or Slc26a6
   MetaNetX MNXR96762

138. Na+-K+-Cl- cotransport (NH4+) (NKCC2t)
   2 Chloride [extracellular space] + Sodium [extracellular space] + Ammonium [extracellular space] <-> 2 Chloride [cytosol] + Sodium [cytosol] + Ammonium [cytosol]
   Genes: Slc12a1 or Slc12a2
   MetaNetX MNXR101967

139. Na+-K+-Cl- cotransport (NKCCt)
   2 Chloride [extracellular space] + Potassium [extracellular space] + Sodium [extracellular space] <-> 2 Chloride [cytosol] + Potassium [cytosol] + Sodium [cytosol]
   Genes: Slc12a1 or Slc12a2
   MetaNetX MNXR101968

140. Sulfate transport via chloride countertransport (2:1) (SO4CLtex2)
   Chloride [cytosol] + 2 Sulfate [extracellular space] -> Chloride [extracellular space] + 2 Sulfate [cytosol]
   Genes: Slc26a6 or Slc26a6 or Slc26a6
   MetaNetX MNXR104462

141. Chloride transport via bicarbonate countertransport (2:1) (CLHCO3tex2)
   2 Chloride [extracellular space] + Bicarbonate [cytosol] -> 2 Chloride [cytosol] + Bicarbonate [extracellular space]
   Genes: Slc26a6 or Slc26a6 or Slc26a6
   MetaNetX MNXR96763

142. Bicarbonate transport (Na/HCO3 1:2 cotransport) (2HCO3_NAt)
   2 Bicarbonate [extracellular space] + Sodium [extracellular space] <-> 2 Bicarbonate [cytosol] + Sodium [cytosol]
   Genes: Slc4a5 or Slc4a4 or Slc4a5 or Slc4a5 or Slc4a5
   MetaNetX MNXR94798

143. Bicarbonate transport (Na/HCO3 1:3 cotransport) (3HCO3_NAt)
   3 Bicarbonate [extracellular space] + Sodium [extracellular space] <-> 3 Bicarbonate [cytosol] + Sodium [cytosol]
   Genes: Slc4a5 or Slc4a4 or Slc4a5 or Slc4a5 or Slc4a5
   MetaNetX MNXR94894

144. Chloride transport via bicarbonate countertransport (CLHCOtex)
   Chloride [extracellular space] + 2 Bicarbonate [cytosol] -> Chloride [cytosol] + 2 Bicarbonate [extracellular space]
   Genes: Slc26a8 or Slc26a4 or Slc26a8 or Slc26a9 or Slc26a3 or Slc26a9 or Slc26a2 or Slc26a7 or Slc26a7
   MetaNetX MNXR96764

145. Bicarbonate transport (Na/HCO3 cotransport) (HCO3_NAt)
   Bicarbonate [extracellular space] + Sodium [extracellular space] <-> Bicarbonate [cytosol] + Sodium [cytosol]
   Genes: Slc4a7
   MetaNetX MNXR100485

146. Oxalate transport via bicarbonate countertransport (OXAHCOtex)
   2 Bicarbonate [cytosol] + Oxalate [extracellular space] -> 2 Bicarbonate [extracellular space] + Oxalate [cytosol]
   Genes: Slc26a2 or Slc26a1 or Slc26a1 or Slc26a1 or Slc26a3
   MetaNetX MNXR102235

147. Prostaglandin transport via bicarbonate countertransport (PROSTGD2t)
   Bicarbonate [cytosol] + Prostaglandin D2 [extracellular space] <-> Bicarbonate [extracellular space] + Prostaglandin D2 [cytosol]
   Genes: Slco2a1
   MetaNetX MNXR103198

148. Prostaglandin transport via bicarbonate countertransport (PROSTGE1t)
   Bicarbonate [cytosol] + Prostaglandin E1 [extracellular space] <-> Bicarbonate [extracellular space] + Prostaglandin E1 [cytosol]
   Genes: Slco2a1
   MetaNetX MNXR103199

149. Prostaglandin transport via bicarbonate countertransport (PROSTGE2t)
   Bicarbonate [cytosol] + Prostaglandin E2 [extracellular space] <-> Bicarbonate [extracellular space] + Prostaglandin E2 [cytosol]
   Genes: Slco4a1 or Slco2a1 or Slco3a1 or Slco1a4
   MetaNetX MNXR103201

150. Prostaglandin H2 transport (PROSTGH2t)
   Bicarbonate [cytosol] + Prostaglandin H2 [extracellular space] <-> Bicarbonate [extracellular space] + Prostaglandin H2 [cytosol]
   MetaNetX MNXR103205

151. Prostaglandin I2 transport (PROSTGI2t)
   Bicarbonate [cytosol] + Prostaglandin I2 [extracellular space] <-> Bicarbonate [extracellular space] + Prostaglandin I2 [cytosol]
   MetaNetX MNXR103206

152. Prostaglandin uniport (PROSTGE2t2)
   Prostaglandin E2 [extracellular space] <-> Prostaglandin E2 [cytosol]
   Genes: Slc22a2 or Slc22a2 or Slc22a1
   MetaNetX MNXR103202

153. Prostaglandine E2 transport (ATP-dependent) (PROSTGE2t3)
   ATP C10H12N5O13P3 [cytosol] + H2O [cytosol] + Prostaglandin E2 [cytosol] -> ADP C10H12N5O10P2 [cytosol] + H+ [cytosol] + Phosphate [cytosol] + Prostaglandin E2 [extracellular space]
   Genes: Abcc4
   MetaNetX MNXR103203

154. Prostaglandine E1 transport (ATP-dependent) (PROSTGE1t3)
   ATP C10H12N5O13P3 [cytosol] + H2O [cytosol] + Prostaglandin E1 [cytosol] -> ADP C10H12N5O10P2 [cytosol] + H+ [cytosol] + Phosphate [cytosol] + Prostaglandin E1 [extracellular space]
   Genes: Abcc4
   MetaNetX MNXR103200

155. Chloride transport via oxalate countertransport (2:1) (CLOXAtex2)
   2 Chloride [extracellular space] + Oxalate [cytosol] -> 2 Chloride [cytosol] + Oxalate [extracellular space]
   Genes: Slc26a6 or Slc26a6 or Slc26a6
   MetaNetX MNXR96769

156. Sulfate transport via oxalate countertransport (2:1) (SO4OXAtex2)
   Oxalate [cytosol] + 2 Sulfate [extracellular space] -> Oxalate [extracellular space] + 2 Sulfate [cytosol]
   Genes: Slc26a6 or Slc26a6 or Slc26a6
   MetaNetX MNXR104465

157. Sulfate transport via sodium symport (SO4t4_3)
   3 Sodium [extracellular space] + Sulfate [extracellular space] <-> 3 Sodium [cytosol] + Sulfate [cytosol]
   Genes: Slc13a1
   MetaNetX MNXR104468